retinoid isomerohydrolase
Rhea reaction RHEA:31771

Enzyme classification: EC 3.1.1.64, retinoid isomerohydrolase
Equation: an all-trans-retinyl ester + H2O = 11-cis-retinol + a fatty acid + H(+)
Left side:
- an all-trans-retinyl ester [all-trans-retinyl ester]: CHEBI:63410; formula C21H29O2R, charge 0; SMILES *C(=O)OC/C=C(C)/C=C/C=C(C)/C=C/C1=C(C)CCCC1(C)C
- H2O [water]: CHEBI:15377; formula H2O, charge 0; SMILES O
Right side:
- 11-cis-retinol: CHEBI:16302; formula C20H30O, charge 0; SMILES CC1=C(/C=C/C(C)=C/C=C\C(C)=C\CO)C(C)(C)CCC1
- a fatty acid [fatty acid anion]: CHEBI:28868; formula CO2R, charge -1; SMILES *C(=O)[O-]
- H(+) [hydron]: CHEBI:15378; formula H, charge 1; SMILES [H+]
Reaction SMILES (left to right): *C(=O)OC/C=C(C)/C=C/C=C(C)/C=C/C1=C(C)CCCC1(C)C.[H]O[H]>>CC1=C(/C=C/C(C)=C/C=C\C(C)=C\CO)C(C)(C)CCC1.*C(=O)[O-].[H+]
Status: approved, chemically balanced.
Gene Ontology function: GO:0052885 all-trans-retinyl-ester hydrolase, 11-cis retinol forming activity
Cross-references: Reactome R-HSA-2453833.5; MetaCyc RXN-12550; KEGG R08388
Specific form of: a carboxylic ester + H2O = an alcohol + a carboxylate + H(+) (RHEA:21164)
General form of 1 reaction(s):
- all-trans-retinyl hexadecanoate + H2O = 11-cis-retinol + hexadecanoate + H(+) (RHEA:31775)

Enzymes curated in Swiss-Prot (11 proteins, 10 organisms):
- Bos taurus (Bovine): RPE65, Retinoid isomerohydrolase (Q28175; experimental; PMID:16096063, PMID:19805034, PMID:20100834)
- Canis lupus familiaris (Dog) (Canis familiaris): RPE65, Retinoid isomerohydrolase (Q9TVB8; experimental; PMID:16150724, PMID:30628748)
- Danio rerio (Zebrafish) (Brachydanio rerio): rpe65c, Retinal Mueller cells isomerohydrolase (A9C3R8; experimental; PMID:21676174); rpe65a, Retinoid isomerohydrolase (Q6PBW5; by similarity)
- Gallus gallus (Chicken): RPE65, Retinoid isomerohydrolase (Q9YGX2; experimental; PMID:19490105)
- Homo sapiens (Human): RPE65, Retinoid isomerohydrolase (Q16518; experimental; PMID:29659842)
- Mus musculus (Mouse): Rpe65, Retinoid isomerohydrolase (Q91ZQ5; experimental; PMID:23407971)
- Ambystoma tigrinum (Eastern tiger salamander): RPE65, Retinoid isomerohydrolase (Q9YI25; by similarity)
- Chlorocebus aethiops (Green monkey) (Cercopithecus aethiops): RPE65, Retinoid isomerohydrolase (Q9XT71; by similarity)
- Cynops pyrrhogaster (Japanese fire-bellied newt) (Molge pyrrhogaster): RPE65, Retinoid isomerohydrolase (Q8AXN9; by similarity)
- Rattus norvegicus (Rat): Rpe65, Retinoid isomerohydrolase (O70276; by similarity)

Literature: PMID:19490105, PMID:16116091, PMID:19805034, PMID:20100834, PMID:16096063, PMID:21676174, PMID:23407971
